Organism: Salmonella heidelberg (strain SL476)

Member: Glycerol-3-phosphate dehydrogenase [NAD(P)+], gene gpsA (SeHA_C4025), UniProt B4T993, EC 1.1.1.94
  dihydroxyacetone phosphate + NADH + H(+) => sn-glycerol 3-phosphate + NAD(+) [RHEA:11092]
  dihydroxyacetone phosphate + NADPH + H(+) => sn-glycerol 3-phosphate + NADP(+) [RHEA:11096]
  Location: Cytoplasm
  Evidence for the pathway: by sequence model

Pathway: glycerophospholipid metabolism (membrane lipid metabolism) in Salmonella heidelberg (strain SL476).
